Pathway: L-arginine biosynthesis
Organism: Bacillus cereus (strain Q1)

Class: Amino-acid biosynthesis

Regulator: Arginine repressor, gene argR (BCQ_3961), UniProt B9IXG8
  Location: Cytoplasm
  Function: Regulates arginine biosynthesis genes.

Sub-pathway: N(2)-acetyl-L-ornithine from L-glutamate
Step 2 of 4: Acetylglutamate kinase, gene argB (BCQ_3920), UniProt B9IXC7, EC 2.7.2.8
  N-acetyl-L-glutamate + ATP = N-acetyl-L-glutamyl 5-phosphate + ADP [RHEA:14629]
  Location: Cytoplasm
  Function: Catalyzes the ATP-dependent phosphorylation of N-acetyl-L-glutamate.
  Evidence for the pathway: by sequence model
Step 3 of 4: N-acetyl-gamma-glutamyl-phosphate reductase, gene argC (BCQ_3922), UniProt B9IXC9, EC 1.2.1.38
  N-acetyl-L-glutamate 5-semialdehyde + phosphate + NADP(+) = N-acetyl-L-glutamyl 5-phosphate + NADPH + H(+) [RHEA:21588]
  Location: Cytoplasm
  Evidence for the pathway: by sequence model

Sub-pathway: carbamoyl phosphate from bicarbonate
Step 1 of 1: Carbamoyl phosphate synthase large chain, gene carB (BCQ_3672), UniProt B9IVW3, EC 6.3.4.16, 6.3.5.5
  hydrogencarbonate + L-glutamine + 2 ATP + H2O = carbamoyl phosphate + L-glutamate + 2 ADP + phosphate + 2 H(+) [RHEA:18633]
  hydrogencarbonate + NH4(+) + 2 ATP = carbamoyl phosphate + 2 ADP + phosphate + 2 H(+) [RHEA:18029]
  Cofactors: Mg(2+), Mn(2+)
  Evidence for the pathway: by sequence model

Sub-pathway: L-arginine from L-ornithine and carbamoyl phosphate
Step 2 of 3: Argininosuccinate synthase, gene argG (BCQ_4445), UniProt B9J0E1, EC 6.3.4.5
  L-citrulline + L-aspartate + ATP = 2-(N(omega)-L-arginino)succinate + AMP + diphosphate + H(+) [RHEA:10932]
  Location: Cytoplasm
  Evidence for the pathway: by sequence model
